The Microenvironment in Controlling the Fate of Bioprinted Stem Cells
The Role of the Microenvironment in Controlling the Fate of Bioprinted Stem Cells. Lauren N. West-Livingston, et al. Chem Rev. ;120(19):11056-11092. PMC7676498, Figure 2

(A) Illustrated overview of (A)TGF-β signaling pathway, utilized by ligands belonging to the TGFβ family and the BMP subfamily,, (B) Wnt signaling pathway, and (C) tyrosine kinase receptor signaling pathways, utilized by PDGF, insulin, IGF, VEGF, EGF, FGF, and HGF.,,,,,, Created with Biorender.com.

Automatic matches of the figure's words to Homo sapiens gene names (unchecked): HGF, EGF, SMAD2, SMAD3, SMAD4, CTNNB1, MTOR
